Curated chemical-gene interactions, Comparative Toxicogenomics Database (part 3 of 8)
Organism: Homo sapiens

- the compound inhibits the reaction [tert-Butylhydroperoxide results in increased expression of CUL3 mRNA] (PMID 38272317)
- NFKBIA protein affects the reaction [the compound results in decreased expression of CXCL1 mRNA] (PMID 17999991)
- the compound inhibits the reaction [CXCL12 protein results in increased expression of CXCR4 mRNA] (PMID 18660423)
- the compound inhibits the reaction [CXCL12 protein results in increased phosphorylation of NOS3 protein] (PMID 18660423)
- NFKBIA protein affects the reaction [the compound results in decreased expression of CXCL2 mRNA] (PMID 17999991)
- the compound inhibits the reaction [Acetylmuramyl-Alanyl-Isoglutamine results in increased expression of and results in increased secretion of CXCL8 protein] (PMID 18413660)
- the compound inhibits the reaction [Acids results in increased expression of CXCL8 mRNA] (PMID 19074641)
- the compound inhibits the reaction [Acids results in increased secretion of CXCL8 protein] (PMID 19074641)
- the compound inhibits the reaction [[Air Pollutants results in increased abundance of Particulate Matter] which results in increased secretion of CXCL8 protein] (PMID 38698414)
- the compound inhibits the reaction [cadmium sulfate results in increased expression of CXCL8 mRNA] (PMID 22142850)
- the compound inhibits the reaction [cadmium sulfate results in increased secretion of CXCL8 protein] (PMID 22142850)
- the compound inhibits the reaction [IL1B protein results in increased expression of CXCL8 mRNA] (PMID 27393034)
- the compound inhibits the reaction [lauric acid results in increased expression of and results in increased secretion of CXCL8 protein] (PMID 18413660)
- the compound inhibits the reaction [Neurotensin results in increased expression of CXCL8 mRNA] (PMID 17000667)
- the compound inhibits the reaction [Neurotensin results in increased expression of CXCL8 protein] (PMID 17000667)
- the compound inhibits the reaction [Oxygen deficiency results in increased expression of CXCL8 mRNA] (PMID 23452621)
- the compound inhibits the reaction [Shiga Toxin results in increased expression of CXCL8 protein] (PMID 16819191)
- the compound inhibits the reaction [Sodium Fluoride results in increased secretion of CXCL8 protein] (PMID 25540590)
- the compound inhibits the reaction [Tetradecanoylphorbol Acetate results in increased secretion of CXCL8 protein] (PMID 25540590)
- the compound inhibits the reaction [[TNF protein co-treated with IL1B protein] results in increased expression of CXCL8 mRNA] (PMID 17151092)
- the compound inhibits the reaction [TNF protein results in decreased expression of CXCL8 mRNA] (PMID 17273796)
- the compound inhibits the reaction [TNF protein results in increased expression of CXCL8 mRNA] (PMID 17666914)
- the compound inhibits the reaction [TNF protein results in increased expression of CXCL8 protein] (PMID 17666914)
- the compound results in decreased expression of and results in decreased secretion of CXCL8 protein (PMID 12216086)
- TNFSF10 protein promotes the reaction [the compound results in decreased expression of CXCL8 protein] (PMID 18226269)
- [Arsenic Trioxide co-treated with the compound] results in increased expression of CYCS protein (PMID 27430728)
- [the compound binds to 4-bis(2-chloroethyl)aminobenzaldehyde] which results in increased expression of CYCS protein (PMID 33617879)
- Acetylcysteine affects the reaction [the compound affects the reaction [6-formylindolo(3,2-b)carbazole results in increased activity of CYP1A1 protein]] (PMID 27041069)
- Buthionine Sulfoximine affects the reaction [the compound affects the reaction [6-formylindolo(3,2-b)carbazole results in increased activity of CYP1A1 protein]] (PMID 27041069)
- the compound affects the reaction [6-formylindolo(3,2-b)carbazole results in increased activity of CYP1A1 protein] (PMID 27041069)
- the compound affects the reaction [6-formylindolo(3,2-b)carbazole results in increased expression of CYP1A1 mRNA] (PMID 27041069)
- the compound inhibits the reaction [6-formylindolo(3,2-b)carbazole results in increased activity of CYP1A1 protein] (PMID 22867086)
- the compound inhibits the reaction [Tetrachlorodibenzodioxin results in increased expression of CYP1A1 mRNA] (PMID 17012224, 19018768)
- the compound inhibits the reaction [Tetrachlorodibenzodioxin results in increased expression of CYP1A1 protein] (PMID 19018768)
- the compound promotes the reaction [6-formylindolo(3,2-b)carbazole results in increased expression of CYP1A1 mRNA] (PMID 22867086)
- Decitabine affects the reaction [the compound affects the reaction [6-formylindolo(3,2-b)carbazole results in increased expression of CYP1A1 mRNA]] (PMID 27041069)
- trichostatin A affects the reaction [the compound affects the reaction [6-formylindolo(3,2-b)carbazole results in increased expression of CYP1A1 mRNA]] (PMID 27041069)
- the compound inhibits the reaction [Tetrachlorodibenzodioxin results in increased expression of CYP1B1 mRNA] (PMID 19018768)
- the compound inhibits the reaction [Tetrachlorodibenzodioxin results in increased expression of CYP1B1 protein] (PMID 19018768)
- [the compound binds to and results in increased activity of VDR protein] which results in increased expression of CYP24A1 mRNA (PMID 20153625)
- the compound inhibits the reaction [Acrylamide results in increased expression of CYP2E1 protein] (PMID 24508477)
- [the compound binds to and results in increased activity of VDR protein] which results in increased expression of CYP3A4 mRNA (PMID 20153625)
- the compound inhibits the reaction [Calcitriol results in increased expression of and results in increased activity of CYP3A4 protein] (PMID 17270371)
- the compound inhibits the reaction [Calcitriol results in increased expression of CYP3A4 mRNA] (PMID 17270371, 17965521)
- the compound inhibits the reaction [CYP3A4 protein results in increased hydroxylation of Midazolam] (PMID 18385293)
- 2-(4-morpholinyl)-8-phenyl-4H-1-benzopyran-4-one inhibits the reaction [the compound results in increased expression of DDIT3 mRNA] (PMID 17171638)
- 2-(4-morpholinyl)-8-phenyl-4H-1-benzopyran-4-one inhibits the reaction [the compound results in increased expression of DDIT3 protein] (PMID 17171638)
- Acetylcysteine inhibits the reaction [the compound results in increased expression of DDIT3 mRNA] (PMID 17171638)
- Buthionine Sulfoximine promotes the reaction [the compound results in increased expression of DDIT3 mRNA] (PMID 17171638)
- Buthionine Sulfoximine promotes the reaction [the compound results in increased expression of DDIT3 protein] (PMID 17171638)
- the compound inhibits the reaction [Furazolidone results in increased expression of DDIT3 protein] (PMID 27996348)
- Glutathione inhibits the reaction [the compound results in increased expression of DDIT3 mRNA] (PMID 17171638)
- Glutathione inhibits the reaction [the compound results in increased expression of DDIT3 protein] (PMID 17171638)
- PRKCD protein promotes the reaction [the compound results in increased expression of DDIT3 mRNA] (PMID 17171638)
- rottlerin inhibits the reaction [the compound results in increased expression of DDIT3 mRNA] (PMID 17171638)
- Wortmannin inhibits the reaction [the compound results in increased expression of DDIT3 mRNA] (PMID 17171638)
- Wortmannin inhibits the reaction [the compound results in increased expression of DDIT3 protein] (PMID 17171638)
- [Arsenic Trioxide co-treated with the compound] results in increased expression of DIABLO protein (PMID 27430728)
- the compound promotes the reaction [Quercetin results in increased activity of DNMT1 protein] (PMID 27132804)
- Quercetin promotes the reaction [the compound results in increased activity of DNMT1 protein] (PMID 27132804)
- [the compound binds to 4-nitrobenzaldehyde] which results in decreased activity of DYRK2 protein (PMID 33617879)
- the compound inhibits the reaction [Oxygen deficiency results in increased expression of EDARADD mRNA] (PMID 23452621)
- the compound inhibits the reaction [EGF protein results in increased phosphorylation of EGFR protein] (PMID 10851300, 15129424, 18214481)
- the compound inhibits the reaction [EGF protein results in increased phosphorylation of MAPK1 protein] (PMID 18214481)
- the compound inhibits the reaction [EGF protein results in increased phosphorylation of MAPK3 protein] (PMID 18214481)
- the compound inhibits the reaction [EGF protein results in increased secretion of PTHLH protein] (PMID 15129424)
- the compound inhibits the reaction [Acrylamide results in increased expression of EGFR protein] (PMID 24508477)
- the compound promotes the reaction [Folfox protocol results in decreased expression of EGFR protein] (PMID 17918158)
- the compound promotes the reaction [Folfox protocol results in decreased phosphorylation of and results in decreased activity of EGFR protein] (PMID 17918158)
- the compound results in decreased expression of and results in decreased activity of EGFR protein (PMID 10851300)
- the compound results in decreased phosphorylation of and results in decreased activity of EGFR protein (PMID 17918158)
- Fluorouracil promotes the reaction [the compound results in decreased expression of EGFR protein] (PMID 17918158)
- Fluorouracil promotes the reaction [the compound results in decreased phosphorylation of and results in decreased activity of EGFR protein] (PMID 17918158)
- pyrazolanthrone inhibits the reaction [the compound results in increased expression of EGR1 protein] (PMID 18316600)
- U 0126 inhibits the reaction [the compound results in increased expression of EGR1 protein] (PMID 18316600)
- calyculin A inhibits the reaction [the compound results in decreased phosphorylation of EIF4EBP1 protein] (PMID 18790744)
- the compound inhibits the reaction [bisphenol A results in increased expression of EIF4EBP1 protein] (PMID 23222814)
- the compound inhibits the reaction [Oxygen deficiency results in increased expression of ELK1 mRNA] (PMID 23452621)
- pyrazolanthrone inhibits the reaction [the compound results in increased phosphorylation of ELK1 protein] (PMID 18316600)
- U 0126 inhibits the reaction [the compound results in increased phosphorylation of ELK1 protein] (PMID 18316600)
- benzyloxycarbonylleucyl-leucyl-leucine aldehyde inhibits the reaction [the compound affects the localization of EP300 protein] (PMID 17927689)
- benzyloxycarbonylleucyl-leucyl-leucine aldehyde inhibits the reaction [the compound results in decreased expression of EP300 mRNA] (PMID 17927689)
- benzyloxycarbonylleucyl-leucyl-leucine aldehyde inhibits the reaction [the compound results in decreased expression of EP300 protein] (PMID 17927689)
- the compound inhibits the reaction [Dihydrotestosterone promotes the reaction [EP300 protein binds to KLK3 enhancer]] (PMID 22258452)
- the compound analog inhibits the reaction [Oxygen deficiency results in increased expression of EPAS1 protein] (PMID 20554536)
- WWTR1 protein inhibits the reaction [the compound results in decreased expression of EPCAM mRNA] (PMID 33539684)
- WWTR1 protein inhibits the reaction [the compound results in decreased expression of EPCAM protein] (PMID 33539684)
- the compound analog inhibits the reaction [ERBB2 protein results in decreased susceptibility to Doxorubicin] (PMID 25866362)
- the compound analog inhibits the reaction [ERBB2 protein results in decreased susceptibility to Etoposide] (PMID 25866362)
- the compound analog inhibits the reaction [ERBB2 protein results in decreased susceptibility to Paclitaxel] (PMID 25866362)
- the compound analog promotes the reaction [Cycloheximide results in increased degradation of ERBB2 protein] (PMID 25866362)
- the compound promotes the reaction [Fluorouracil results in decreased phosphorylation of and results in decreased expression of and results in decreased activity of ERBB2 protein] (PMID 17918158)
- the compound promotes the reaction [Folfox protocol results in decreased expression of and results in decreased phosphorylation of and results in decreased activity of ERBB2 protein] (PMID 17918158)
- the compound results in decreased expression of and results in decreased phosphorylation of and results in decreased activity of ERBB2 protein (PMID 17918158)
- ERBB2 protein results in increased susceptibility to the compound (PMID 34291863)
- ERBB2 protein results in increased susceptibility to the compound analog (PMID 25866362)
- [ERBB2 protein results in increased susceptibility to the compound analog] which results in decreased phosphorylation of MAPK1 protein (PMID 25866362)
- [ERBB2 protein results in increased susceptibility to the compound analog] which results in decreased phosphorylation of MAPK3 protein (PMID 25866362)
- the compound promotes the reaction [Folfox protocol results in decreased expression of and results in decreased phosphorylation of and results in decreased activity of ERBB3 protein] (PMID 17918158)
- the compound results in decreased expression of and results in decreased phosphorylation of and results in decreased activity of ERBB3 protein (PMID 17918158)
- Fluorouracil promotes the reaction [the compound results in decreased expression of and results in decreased phosphorylation of and results in decreased activity of ERBB3 protein] (PMID 17918158)
- the compound inhibits the reaction [Glucose results in increased expression of ERCC1 mRNA] (PMID 22228707)
- the compound inhibits the reaction [Glucose results in increased expression of ERCC1 protein] (PMID 22228707)
- [the compound results in decreased expression of ERCC1 protein] which results in increased susceptibility to Cisplatin (PMID 21493726)
- the compound inhibits the reaction [Glucose results in increased expression of ERCC4 mRNA] (PMID 22228707)
- the compound inhibits the reaction [Glucose results in increased expression of ERCC4 protein] (PMID 22228707)
- the compound inhibits the reaction [bisphenol A results in increased expression of ESR1 protein] (PMID 23222814)
- the compound inhibits the reaction [Estradiol affects the localization of ESR1 protein] (PMID 38229314)
- the compound inhibits the reaction [Estradiol results in increased degradation of ESR1 protein] (PMID 15899841)
- the compound inhibits the reaction [Estradiol results in increased phosphorylation of ESR1 protein] (PMID 15899841)
- the compound inhibits the reaction [Fulvestrant results in increased degradation of ESR1 protein] (PMID 15899841)
- the compound inhibits the reaction [Oxygen deficiency results in increased expression of F2R mRNA] (PMID 23452621)
- the compound inhibits the reaction [Heme results in increased expression of F3 mRNA] (PMID 18983524)
- the compound inhibits the reaction [Oxygen deficiency results in increased expression of FADD mRNA] (PMID 23452621)
- the compound inhibits the reaction [Mitomycin results in increased expression of and affects the ubiquitination of FANCD2 protein] (PMID 24124520)
- the compound inhibits the reaction [Mitomycin results in increased expression of and affects the ubiquitination of FANCI protein] (PMID 24124520)
- [Arsenic Trioxide co-treated with the compound] results in increased expression of FAS protein (PMID 27430728)
- [Arsenic Trioxide co-treated with the compound] results in increased expression of FASLG protein (PMID 27430728)
- the compound inhibits the reaction [Oxygen deficiency results in increased expression of FASLG mRNA] (PMID 23452621)
- the compound inhibits the reaction [[Vorinostat co-treated with Bortezomib] results in increased expression of FASLG protein] (PMID 17351739)
- the compound inhibits the reaction [Glucose results in increased expression of FN1 mRNA] (PMID 12388107, 22228707)
- the compound inhibits the reaction [Glucose results in increased expression of FN1 protein] (PMID 12388107)
- the compound inhibits the reaction [Oxygen deficiency results in increased expression of FOS mRNA] (PMID 23452621)
- benzyloxycarbonylleucyl-leucyl-leucine aldehyde inhibits the reaction [the compound inhibits the reaction [Tetradecanoylphorbol Acetate results in increased expression of FOSL1 protein]] (PMID 17148446)
- the compound inhibits the reaction [Tetradecanoylphorbol Acetate promotes the reaction [FOSL1 protein binds to JUNB protein]] (PMID 17148446)
- the compound inhibits the reaction [Tetradecanoylphorbol Acetate results in increased expression of FOSL1 protein] (PMID 17148446)
- the compound inhibits the reaction [Tetradecanoylphorbol Acetate results in increased expression of FOSL2 protein] (PMID 17148446)
- the compound inhibits the reaction [Dihydrotestosterone promotes the reaction [FOXA1 protein binds to KLK3 enhancer]] (PMID 22258452)
- the compound inhibits the reaction [Dihydrotestosterone promotes the reaction [FOXA1 protein binds to TMPRSS2 enhancer]] (PMID 22258452)
- the compound inhibits the reaction [Firemaster BP-6 results in decreased expression of FTH1 protein] (PMID 39934342)
- the compound inhibits the reaction [Hypochlorous Acid results in decreased activity of G6PD protein] (PMID 36924976)
- the compound inhibits the reaction [Dihydrotestosterone promotes the reaction [GATA2 protein binds to KLK3 enhancer]] (PMID 22258452)
- the compound inhibits the reaction [Dihydrotestosterone promotes the reaction [GATA2 protein binds to TMPRSS2 enhancer]] (PMID 22258452)
- the compound inhibits the reaction [GATA2 protein results in increased expression of KLK3 mRNA] (PMID 22258452)
- the compound inhibits the reaction [Hydrogen Peroxide results in decreased expression of GCLC mRNA] (PMID 31521693)
- NFE2L2 mutant form inhibits the reaction [the compound analog results in increased expression of GCLC mRNA] (PMID 23954767)
- NFE2L2 mutant form inhibits the reaction [the compound results in increased expression of GCLC mRNA] (PMID 23954767)
- NFE2L2 mutant form inhibits the reaction [the compound analog results in increased expression of GCLM mRNA] (PMID 23954767)
- NFE2L2 mutant form inhibits the reaction [the compound results in increased expression of GCLM mRNA] (PMID 23954767)
- the compound inhibits the reaction [Oxygen deficiency results in increased expression of GJA1 mRNA] (PMID 23452621)
- the compound inhibits the reaction [Hypochlorous Acid results in increased activity of GPX1 protein] (PMID 36924976)
- the compound inhibits the reaction [Firemaster BP-6 results in decreased expression of GPX4 protein] (PMID 39934342)
- the compound inhibits the reaction [IL1B protein results in decreased expression of GSK3B mRNA] (PMID 27645308)
- the compound inhibits the reaction [IL1B protein results in increased expression of GSK3B protein] (PMID 27645308)
- the compound results in increased expression of and results in increased phosphorylation of GSK3B protein (PMID 27645308)
- the compound inhibits the reaction [Hypochlorous Acid results in decreased activity of GSR protein] (PMID 36924976)
- the compound inhibits the reaction [Hydrogen Peroxide results in decreased expression of GSTK1 mRNA] (PMID 31521693)
- the compound binds to and results in decreased activity of GSTP1 protein (PMID 9463521)
- the compound inhibits the reaction [GSTP1 protein results in decreased susceptibility to Etoposide] (PMID 15999103)
- the compound inhibits the reaction [TNF protein results in increased expression of GSTP1 mRNA] (PMID 14555224)
- the compound promotes the reaction [NFE2L2 protein binds to GSTP1 promoter] (PMID 17449203)
- the compound promotes the reaction [NFE2L2 protein results in increased expression of GSTP1 mRNA] (PMID 17449203)
- [sulfinosine co-treated with the compound] results in decreased expression of GSTP1 mRNA (PMID 18414057)
- [the compound co-treated with Metribolone] results in increased phosphorylation of H2AX protein (PMID 21134073)
- [Isoflavones co-treated with the compound] results in increased phosphorylation of H2AX protein (PMID 21134073)
- [the compound binds to 3,4,5-trimethoxybenzaldehyde] which results in decreased activity of HCK protein (PMID 33617879)
- [the compound binds to 4-bis(2-chloroethyl)aminobenzaldehyde] inhibits the reaction [HCK protein binds to Adenosine Triphosphate] (PMID 33617879)
- [the compound binds to 4-bis(2-chloroethyl)aminobenzaldehyde] which binds to and results in decreased phosphorylation of and results in decreased activity of HCK protein (PMID 33617879)
- benzyloxycarbonylleucyl-leucyl-leucine aldehyde inhibits the reaction [the compound affects the localization of HDAC1 protein] (PMID 17927689)
- benzyloxycarbonylleucyl-leucyl-leucine aldehyde inhibits the reaction [the compound results in decreased expression of HDAC1 mRNA] (PMID 17927689)
- benzyloxycarbonylleucyl-leucyl-leucine aldehyde inhibits the reaction [the compound results in decreased expression of HDAC1 protein] (PMID 17927689)
- the compound inhibits the reaction [Hydrogen Peroxide results in decreased activity of HDAC2 protein] (PMID 18421014)
- the compound inhibits the reaction [Smoke results in decreased activity of HDAC2 protein] (PMID 18421014)
- the compound inhibits the reaction [Smoke results in increased degradation of and results in decreased expression of HDAC2 protein] (PMID 18421014)
- [the compound analog co-treated with Sirolimus] inhibits the reaction [Oxygen deficiency results in increased expression of HIF1A protein] (PMID 20554536)
- [the compound analog co-treated with terpestacin] inhibits the reaction [Oxygen deficiency results in increased expression of HIF1A protein] (PMID 20554536)
- [the compound analog co-treated with Vorinostat] inhibits the reaction [Oxygen deficiency results in increased expression of HIF1A protein] (PMID 20554536)
- the compound analog inhibits the reaction [benzyloxycarbonylleucyl-leucyl-leucine aldehyde promotes the reaction [Oxygen deficiency results in increased expression of HIF1A protein]] (PMID 20554536)
- the compound analog inhibits the reaction [benzyloxycarbonylleucyl-leucyl-leucine aldehyde results in increased expression of HIF1A protein modified form] (PMID 20554536)
- the compound analog inhibits the reaction [Ionomycin promotes the reaction [Oxygen deficiency results in increased activity of HIF1A protein]] (PMID 20554536)
- the compound analog inhibits the reaction [Ionomycin results in increased activity of HIF1A protein] (PMID 20554536)
- the compound analog inhibits the reaction [Oxygen deficiency results in increased expression of and results in increased activity of HIF1A protein] (PMID 20554536)
- the compound results in decreased expression of and results in decreased activity of HIF1A protein (PMID 18682687)
- VHL protein promotes the reaction [the compound results in decreased expression of HIF1A protein] (PMID 18682687)
- the compound inhibits the reaction [Hypochlorous Acid results in decreased activity of HK1 protein] (PMID 36924976)
- 4,6-dimorpholino-N-(4-nitrophenyl)-1,3,5-triazin-2-amine inhibits the reaction [the compound results in decreased expression of HK2 protein] (PMID 36640941)
- the compound promotes the reaction [Sirolimus results in decreased expression of HK2 protein] (PMID 36640941)
- 2-(2-amino-3-methoxyphenyl)-4H-1-benzopyran-4-one inhibits the reaction [the compound results in increased expression of HMOX1 protein] (PMID 18357586)
- 2-(4-morpholinyl)-8-phenyl-4H-1-benzopyran-4-one inhibits the reaction [the compound results in increased expression of HMOX1 protein] (PMID 18357586, 20938987)
- Acetylcysteine inhibits the reaction [the compound results in increased expression of HMOX1 protein] (PMID 18357586, 20938987)
- the compound inhibits the reaction [Hydrogen Peroxide results in decreased expression of HMOX1 mRNA] (PMID 31521693)
- the compound inhibits the reaction [Oxygen deficiency results in increased expression of HMOX1 mRNA] (PMID 23452621)
- [the compound inhibits the reaction [TNF protein results in increased expression of ICAM1 protein]] which results in increased expression of HMOX1 protein (PMID 17973899)
- the compound promotes the reaction [Furazolidone results in increased expression of HMOX1 protein] (PMID 27996348)
- the compound promotes the reaction [malondialdehyde-low density lipoprotein, human results in increased expression of HMOX1 mRNA] (PMID 23386263)
- the compound promotes the reaction [quinocetone results in increased activity of HMOX1 protein] (PMID 27375190)
- the compound promotes the reaction [quinocetone results in increased expression of HMOX1 mRNA] (PMID 27375190)
- the compound promotes the reaction [sodium arsenite results in increased expression of HMOX1 protein] (PMID 34758851)
- the compound results in increased expression of and results in increased activity of HMOX1 protein (PMID 18357586)
- Cycloheximide inhibits the reaction [the compound results in increased expression of HMOX1 protein] (PMID 18357586)
- Dactinomycin inhibits the reaction [the compound results in increased expression of HMOX1 protein] (PMID 18357586)
- Egtazic Acid inhibits the reaction [the compound results in increased expression of HMOX1 protein] (PMID 18357586)
- Go 6976 inhibits the reaction [the compound results in increased expression of HMOX1 protein] (PMID 18357586)
- Hemin promotes the reaction [the compound results in increased expression of HMOX1 mRNA] (PMID 17464175)
- HMOX1 protein results in decreased susceptibility to the compound (PMID 22771723)
- MAPK14 protein affects the reaction [the compound results in increased expression of HMOX1 protein] (PMID 18357586)
- NFE2L2 mutant form inhibits the reaction [the compound analog results in increased expression of HMOX1 mRNA] (PMID 23954767)
- NFE2L2 mutant form inhibits the reaction [the compound analog results in increased expression of HMOX1 protein] (PMID 23954767)
- NFE2L2 mutant form inhibits the reaction [the compound results in increased expression of HMOX1 mRNA] (PMID 23954767)
- NFE2L2 mutant form inhibits the reaction [the compound results in increased expression of HMOX1 protein] (PMID 23954767)
- NFE2L2 protein affects the reaction [the compound promotes the reaction [sodium arsenite results in increased expression of HMOX1 protein]] (PMID 34758851)
- PRKCA protein affects the reaction [the compound results in increased expression of HMOX1 protein] (PMID 18357586)
- PRKCD protein affects the reaction [the compound results in increased expression of HMOX1 protein] (PMID 18357586)
- Ro 31-8220 inhibits the reaction [the compound results in increased expression of HMOX1 protein] (PMID 18357586)
- rottlerin inhibits the reaction [the compound results in increased expression of HMOX1 protein] (PMID 18357586)
- SB 203580 inhibits the reaction [the compound results in increased expression of HMOX1 protein] (PMID 18357586)
- tin protoporphyrin IX inhibits the reaction [the compound results in increased activity of HMOX1 protein] (PMID 18357586)
- the compound promotes the reaction [HSF1 protein binds to HSF1 protein] (PMID 11322385)
- 4-phenylbutyric acid inhibits the reaction [the compound results in decreased expression of HSPA5 protein] (PMID 36640941)

Compound: Curcumin (MeSH D003474)
